Ortholog: protein TALPID3
KEGG ortholog K22865
Symbol: TALPID3, JBTS23

Diseases:
Joubert syndrome and related disorders (H00530)
Short-rib thoracic dysplasia (H02157)

Functional classification:
KEGG Orthology (KO) > Brite Hierarchies > Protein families: signaling and cellular processes > Cilium and associated proteins
Cilium and associated proteins > Primary cilia and associated proteins > Other primary cilia associated proteins

Genes in model organisms:
Homo sapiens (human): KIAA0586
Mus musculus (house mouse): 2700049A03Rik
Rattus norvegicus (rat): Kiaa0586
Danio rerio (zebrafish): si:ch211-185a18.2

References:
Kobayashi T et al. The CP110-interacting proteins Talpid3 and Cep290 play overlapping and distinct roles in cilia assembly. J Cell Biol 204:215-29 (2014) doi:10.1083/jcb.201304153
